Azithromycin (cpd04199) in ModelSEED biochemistry

formula C38H74N2O12, charge 2, mass 750.0; SMILES CC[C@H]1OC(=O)[C@H](C)[C@@H](O[C@H]2C[C@@](C)(OC)[C@@H](O)[C@H](C)O2)[C@H](C)[C@@H](O[C@@H]2O[C@H](C)C[C@H]([NH+](C)C)[C@H]2O)[C@](C)(O)C[C@@H](C)C[NH+](C)[C@H](C)[C@@H](O)[C@]1(C)O; InChIKey MQTOSJVFKKJCRP-BICOPXKESA-P

KEGG C06838; MetaCyc CPD-13808

Formed in:
- H2O [inside] + ATP [inside] + Azithromycin [inside] => ADP [inside] + Phosphate [inside] + H+ [inside] + Azithromycin [outside] (rxn18759, EC 3.6.3.44)